Pemetrexed
Homo sapiens, Comparative Toxicogenomics Database, MeSH D000068437

Pemetrexed results in increased expression of protein:
- BBC3 (PMID 35259468)
- FAS (PMID 15161716)

Pemetrexed results in decreased expression of mRNA:
- ERCC1 (PMID 23912706)
- KRAS (PMID 24688052)

Pemetrexed results in decreased expression of protein:
- ERCC1 (PMID 23912706)
- KRAS (PMID 24688052)

Pemetrexed results in decreased expression of mRNA mutant form:
- KRAS (PMID 24688052)

Pemetrexed results in increased activity of protein:
- SLC46A1 (PMID 21879757)

Pemetrexed results in increased expression of:
- TNFRSF10B (PMID 21726997)

Pemetrexed results in decreased activity of protein:
- TYMS (PMID 17339891)

Interactions in context:
- ABCC11 gene SNP affects the susceptibility to Pemetrexed (PMID 20718756)
- ABCC11 mRNA results in decreased susceptibility to Pemetrexed (PMID 20718756)
- ABCC11 protein results in decreased susceptibility to Pemetrexed (PMID 20718756)
- ABCC5 protein results in decreased susceptibility to Pemetrexed (PMID 15897250)
- ALK gene mutant form affects the susceptibility to Pemetrexed (PMID 21336183)
- xanthohumol promotes the reaction [Pemetrexed results in increased expression of BBC3 protein] (PMID 35259468)
- [Cisplatin co-treated with Pemetrexed co-treated with Valproic Acid] results in decreased expression of BCL2 protein (PMID 19351772)
- [Cisplatin co-treated with Pemetrexed co-treated with Vorinostat] results in decreased expression of BCL2 protein (PMID 19351772)
- [Cisplatin co-treated with Pemetrexed] results in increased cleavage of BID protein (PMID 19351772)
- [Folic Acid affects the susceptibility to Pemetrexed] which affects the expression of C3 mRNA (PMID 22975265)
- [Folic Acid affects the susceptibility to Pemetrexed] which affects the expression of C3 protein (PMID 22975265)
- [Folic Acid affects the susceptibility to Pemetrexed] which affects the expression of CCL2 mRNA (PMID 22975265)
- [Cisplatin co-treated with Pemetrexed co-treated with Valproic Acid] results in decreased expression of CCND1 protein (PMID 19351772)
- [Cisplatin co-treated with Pemetrexed co-treated with Vorinostat] results in decreased expression of CCND1 protein (PMID 19351772)
- [Cisplatin co-treated with Pemetrexed co-treated with Valproic Acid] results in increased expression of CDKN1A protein (PMID 19351772)
- [Cisplatin co-treated with Pemetrexed co-treated with Vorinostat] results in increased expression of CDKN1A protein (PMID 19351772)
- [Cisplatin co-treated with Pemetrexed] results in increased expression of CDKN1A protein (PMID 19351772)
- CFLAR results in decreased susceptibility to Pemetrexed (PMID 21726997)
- [Folic Acid affects the susceptibility to Pemetrexed] which affects the expression of CXCL8 mRNA (PMID 22975265)
- [Folic Acid affects the susceptibility to Pemetrexed] which affects the expression of CXCL8 protein (PMID 22975265)
- DDIT3 mutant form inhibits the reaction [Pemetrexed results in increased expression of TNFRSF10B] (PMID 21726997)
- [Folic Acid affects the susceptibility to Pemetrexed] which affects the expression of DHFR mRNA (PMID 22975265)
- Pemetrexed inhibits the reaction [Resveratrol results in increased stability of and results in increased expression of ERCC1 mRNA] (PMID 23912706)
- Pemetrexed inhibits the reaction [Resveratrol results in increased stability of and results in increased expression of ERCC1 protein] (PMID 23912706)
- TP53 protein affects the reaction [Pemetrexed results in increased expression of FAS protein] (PMID 15161716)
- TYMS protein inhibits the reaction [Pemetrexed results in increased expression of FAS protein] (PMID 15161716)
- FPGS protein results in increased susceptibility to Pemetrexed (PMID 17575230)
- GGH protein affects the susceptibility to Pemetrexed (PMID 17575230)
- [Folic Acid affects the susceptibility to Pemetrexed] which affects the expression of IFI30 mRNA (PMID 22975265)
- [Folic Acid affects the susceptibility to Pemetrexed] which affects the expression of IL11 mRNA (PMID 22975265)
- [Folic Acid affects the susceptibility to Pemetrexed] which affects the expression of IL13RA2 mRNA (PMID 22975265)
- [Folic Acid affects the susceptibility to Pemetrexed] which affects the expression of IL1A mRNA (PMID 22975265)
- [Folic Acid affects the susceptibility to Pemetrexed] which affects the expression of IL1RL1 mRNA (PMID 22975265)
- [Folic Acid affects the susceptibility to Pemetrexed] which affects the expression of IL32 mRNA (PMID 22975265)
- [Folic Acid affects the susceptibility to Pemetrexed] which affects the expression of IL33 mRNA (PMID 22975265)
- [Folic Acid affects the susceptibility to Pemetrexed] which affects the expression of IL7R mRNA (PMID 22975265)
- [Folic Acid affects the susceptibility to Pemetrexed] which affects the expression of KLRC1 mRNA (PMID 22975265)
- KRAS gene mutant form results in increased susceptibility to Pemetrexed (PMID 24688052)
- MTHFD2 protein results in increased susceptibility to Pemetrexed (PMID 24688052)
- NEAT1 protein results in decreased susceptibility to Pemetrexed (PMID 39397480)
- NPM1 protein results in decreased susceptibility to Pemetrexed (PMID 24736981)
- NRAS gene mutant form results in increased susceptibility to Pemetrexed (PMID 24688052)
- RBM17 protein results in decreased susceptibility to Pemetrexed (PMID 16061639)
- Pemetrexed inhibits the reaction [SLC19A1 protein results in increased transport of Methotrexate] (PMID 21879757)
- SLC19A1 exon mutant form results in increased susceptibility to Pemetrexed (PMID 16505119)
- Pemetrexed inhibits the reaction [SLC46A1 protein results in increased uptake of Methotrexate] (PMID 21879757)
- SLC46A1 protein results in increased susceptibility to Pemetrexed (PMID 21879757)
- [Folic Acid affects the susceptibility to Pemetrexed] which affects the expression of TNFAIP3 mRNA (PMID 22975265)
- [Folic Acid affects the susceptibility to Pemetrexed] which affects the expression of TNFRSF9 mRNA (PMID 22975265)
- TP53 protein affects the susceptibility to Pemetrexed (PMID 17339891)
- [Folic Acid affects the susceptibility to Pemetrexed] which affects the expression of TRAF1 mRNA (PMID 22975265)
- TYMP protein results in increased susceptibility to Pemetrexed (PMID 17575230)
- TYMS affects the susceptibility to Pemetrexed (PMID 21742432)
- TYMS protein affects the susceptibility to Pemetrexed (PMID 17339891)

Effects on cell and tissue processes:
- Acetylcysteine inhibits the reaction [[Pemetrexed co-treated with Cisplatin] promotes the reaction [Valproic Acid results in increased apoptotic process]], in Epithelium, Cell Line, Tumor (PMID 19351772)
- Acetylcysteine inhibits the reaction [[Pemetrexed co-treated with Cisplatin] promotes the reaction [Vorinostat results in increased apoptotic process]], in Epithelium, Cell Line, Tumor (PMID 19351772)
- Acetylcysteine inhibits the reaction [[Pemetrexed co-treated with Cisplatin] results in increased apoptotic process], in Epithelium, Cell Line, Tumor (PMID 19351772)
- Acetylcysteine inhibits the reaction [Valproic Acid promotes the reaction [[Pemetrexed co-treated with Cisplatin] results in increased apoptotic process]], in Epithelium, Cell Line, Tumor (PMID 19351772)
- Acetylcysteine inhibits the reaction [Vorinostat promotes the reaction [[Pemetrexed co-treated with Cisplatin] results in increased apoptotic process]], in Epithelium, Cell Line, Tumor (PMID 19351772)
- afuresertib promotes the reaction [Pemetrexed results in increased apoptotic process], in Epithelium, Cell Line, Tumor (PMID 28960945)
- BBC3 protein affects the reaction [Pemetrexed promotes the reaction [xanthohumol results in increased apoptotic process]], in A549 Cells (PMID 35259468)
- BBC3 protein affects the reaction [Pemetrexed promotes the reaction [xanthohumol results in increased apoptotic process]], in Lung, Cell Line, Tumor (PMID 35259468)
- benzyloxycarbonyl-isoleucyl-glutamyl-threonyl-aspartic acid fluoromethyl ketone inhibits the reaction [[Pemetrexed co-treated with Cisplatin] results in increased apoptotic process], in Epithelium, Cell Line, Tumor (PMID 19351772)
- benzyloxycarbonyl-leucyl-glutamyl-histidyl-aspartic acid fluoromethyl ketone inhibits the reaction [[Pemetrexed co-treated with Cisplatin] results in increased apoptotic process], in Epithelium, Cell Line, Tumor (PMID 19351772)
- [Pemetrexed co-treated with Cisplatin] promotes the reaction [Valproic Acid results in increased apoptotic process], in Epithelium, Cell Line, Tumor (PMID 19351772)
- [Pemetrexed co-treated with Cisplatin] promotes the reaction [Vorinostat results in increased apoptotic process], in Epithelium, Cell Line, Tumor (PMID 19351772)
- [Pemetrexed co-treated with Cisplatin] results in increased apoptotic process, in Epithelium, Cell Line, Tumor (PMID 19351772)
- Pemetrexed promotes the reaction [afuresertib results in increased apoptotic process], in Epithelium, Cell Line, Tumor (PMID 28960945)
- Pemetrexed promotes the reaction [xanthohumol results in increased apoptotic process], in A549 Cells (PMID 35259468)
- Pemetrexed promotes the reaction [xanthohumol results in increased apoptotic process], in Lung, Cell Line, Tumor (PMID 35259468)
- Pemetrexed results in increased apoptotic process, in Epithelium, Cell Line, Tumor (PMID 28960945)
- Valproic Acid promotes the reaction [[Pemetrexed co-treated with Cisplatin] results in increased apoptotic process], in Epithelium, Cell Line, Tumor (PMID 19351772)
- Vorinostat promotes the reaction [[Pemetrexed co-treated with Cisplatin] results in increased apoptotic process], in Epithelium, Cell Line, Tumor (PMID 19351772)
- [Pemetrexed co-treated with Cisplatin] results in decreased cell cycle, in Epithelium, Cell Line, Tumor (PMID 19351772)
- [Pemetrexed co-treated with Gemcitabine] results in decreased cell cycle, in Pancreas, Cell Line, Tumor (PMID 20118008)
- Valproic Acid promotes the reaction [[Pemetrexed co-treated with Cisplatin] results in decreased cell cycle], in Epithelium, Cell Line, Tumor (PMID 19351772)
- Vorinostat promotes the reaction [[Pemetrexed co-treated with Cisplatin] results in decreased cell cycle], in Epithelium, Cell Line, Tumor (PMID 19351772)
- Acetylcysteine affects the reaction [[Valproic Acid co-treated with Cisplatin co-treated with Pemetrexed] results in decreased cell population proliferation] (PMID 19351772)
- [Adenosine co-treated with Thymidine] inhibits the reaction [[SLC46A1 protein results in increased susceptibility to Pemetrexed] which affects cell population proliferation], in CHO Cells (PMID 21879757)
- [Aminoimidazole Carboxamide co-treated with Thymidine] affects the reaction [[SLC46A1 protein results in increased susceptibility to Pemetrexed] which affects cell population proliferation], in CHO Cells (PMID 21879757)
- Folic Acid affects the reaction [Pemetrexed affects cell population proliferation], in Cell Line (PMID 22975265)
- Pemetrexed affects cell population proliferation, in Cell Line (PMID 22975265)
- Pemetrexed promotes the reaction [Gemcitabine results in decreased cell population proliferation], in Pancreas, Cell Line, Tumor (PMID 20118008)
- Pemetrexed results in decreased cell population proliferation, in Pancreas, Cell Line, Tumor (PMID 20118008)
- Pemetrexed results in decreased cell population proliferation, in Epithelium, Cell Line, Tumor (PMID 19351772)
- [SLC46A1 protein results in increased susceptibility to Pemetrexed] which affects cell population proliferation, in CHO Cells (PMID 21879757)
- [Valproic Acid co-treated with Cisplatin co-treated with Pemetrexed] results in decreased cell population proliferation (PMID 19351772)
- Pemetrexed promotes the reaction [xanthohumol results in decreased cellular metabolic process], in A549 Cells (PMID 35259468)
- Pemetrexed promotes the reaction [xanthohumol results in decreased cellular metabolic process], in Lung, Cell Line, Tumor (PMID 35259468)
- Pemetrexed results in decreased cellular metabolic process, in Epithelium, Cell Line, Tumor (PMID 28960945)
- Pemetrexed results in decreased cellular metabolic process, in A549 Cells (PMID 35259468)
- Pemetrexed results in decreased cellular metabolic process, in Lung, Cell Line, Tumor (PMID 35259468)
- xanthohumol promotes the reaction [Pemetrexed results in decreased cellular metabolic process], in A549 Cells (PMID 35259468)
- xanthohumol promotes the reaction [Pemetrexed results in decreased cellular metabolic process], in Lung, Cell Line, Tumor (PMID 35259468)
- Pemetrexed affects negative regulation of cell population proliferation, in Lung, Cell Line, Tumor (PMID 23912706)
- Pemetrexed promotes the reaction [Resveratrol affects negative regulation of cell population proliferation], in Lung, Cell Line, Tumor (PMID 23912706)
- Resveratrol promotes the reaction [Pemetrexed affects negative regulation of cell population proliferation], in Lung, Cell Line, Tumor (PMID 23912706)
- [Pemetrexed co-treated with Resveratrol] affects negative regulation of DNA repair, in Lung, Cell Line, Tumor (PMID 23912706)
- MIR379 promotes the reaction [[NEAT1 protein results in increased positive regulation of autophagy] which results in decreased susceptibility to Pemetrexed], in A549 Cells (PMID 39397480)
- [NEAT1 protein results in increased positive regulation of autophagy] which results in decreased susceptibility to Pemetrexed, in A549 Cells (PMID 39397480)
- ABCC11 mRNA inhibits the reaction [Pemetrexed results in increased positive regulation of cell death], in Lung, Cell Line, Tumor (PMID 20718756)
- KRAS gene mutant form promotes the reaction [Pemetrexed results in increased positive regulation of cell death], in Lung, Cell Line, Tumor (PMID 24688052)
- Methotrexate inhibits the reaction [Pemetrexed results in increased positive regulation of cell death], in MCF-7 Cells (PMID 24736981)
- NRAS gene mutant form promotes the reaction [Pemetrexed results in increased positive regulation of cell death], in Lung, Cell Line, Tumor (PMID 24688052)
- Pemetrexed affects positive regulation of cell death, in Lung, Cell Line, Tumor (PMID 23912706)
- Pemetrexed promotes the reaction [Resveratrol affects positive regulation of cell death], in Lung, Cell Line, Tumor (PMID 23912706)
- Pemetrexed results in increased positive regulation of cell death, in MCF-7 Cells (PMID 24736981)
- Pemetrexed results in increased positive regulation of cell death, in Lung, Cell Line, Tumor (PMID 20718756, 24688052)
- Resveratrol promotes the reaction [Pemetrexed affects positive regulation of cell death], in Lung, Cell Line, Tumor (PMID 23912706)
- ABCC5 protein inhibits the reaction [Pemetrexed results in decreased positive regulation of cell population proliferation], in HEK293 Cells (PMID 15897250)
- Pemetrexed results in decreased positive regulation of cell population proliferation, in HEK293 Cells (PMID 15897250)
- Pemetrexed inhibits the reaction [Resveratrol affects positive regulation of p38MAPK cascade], in Lung, Cell Line, Tumor (PMID 23912706)
- [Methotrexate results in decreased response to antineoplastic agent] which results in decreased susceptibility to Pemetrexed, in MCF-7 Cells (PMID 24736981)
- [Cisplatin co-treated with Pemetrexed] promotes the reaction [Valproic Acid results in increased response to oxidative stress], in Epithelium, Cell Line, Tumor (PMID 19351772)
- Pemetrexed results in decreased xenobiotic transmembrane transport, in HEK293 Cells, Cell-Free System (PMID 15897250)
- [Pemetrexed results in decreased xenobiotic transmembrane transport] which results in decreased export of Fluorodeoxyuridylate, in HEK293 Cells, Cell-Free System (PMID 15897250)
